Fatty acid biosynthesis in Solanum lycopersicum (Tomato) (Lycopersicon esculentum)

Class: Lipid metabolism

Member: 3-hydroxyacyl-[acyl-carrier-protein] dehydratase FERN, mitochondrial, gene FERN (Solyc06g075000), UniProt A0A3Q7HWE4, EC 4.2.1.59
  a (3R)-hydroxyacyl-[ACP] => a (2E)-enoyl-[ACP] + H2O [RHEA:13097] PMID:35640121
  Location: Mitochondrion
  Evidence for the pathway: experimental (PMID:35640121)
Member: Biotin carboxyl carrier protein of acetyl-CoA carboxylase, UniProt P05115
  Location: Plastid, chloroplast
  Function: This protein is a component of the acetyl coenzyme A carboxylase complex; first, biotin carboxylase catalyzes the carboxylation of the carrier protein and then the transcarboxylase transfers the carboxyl group to form malonyl-CoA.
